hsa-miR-892c-3p
Homo sapiens, miRTarBase

Content: experimentally tested microRNA to target interactions; genes are those of the organism named

Weak evidence from HITS-CLIP, PMID 19536157 (7):
BEND6, BMPR2, HARS1, IRS1, MRPL19, PKHD1, ZNF799

Weak evidence from HITS-CLIP, PMID 23313552 (2):
MTDH, MAP3K1

Weak evidence from HITS-CLIP, PMID 23824327 (13):
RHOBTB3, CLASP1, ZNF621, HACE1, HEYL, CCDC39, GFRA1, MVK, SHPK, ITPRIPL1, SMU1, PIGP, CCDC137

Weak evidence from HITS-CLIP, PMID 27418678 (5):
SLC25A37 UGGT1 SEMA6D HOOK3 RAI1

Weak evidence from PAR-CLIP, PMID 20371350 (6):
CDKN1B, MED4, REST, RPS16, TMCC1, TMED2

Weak evidence from PAR-CLIP, PMID 21572407 (6):
- ADORA2B (adenosine A2b receptor)
- ATP5MC3 (ATP synthase membrane subunit c locus 3)
- EGLN1 (egl-9 family hypoxia inducible factor 1)
- EPM2AIP1 (EPM2A interacting protein 1)
- LIPA (lipase A, lysosomal acid type)
- LNPK (lunapark, ER junction formation factor)

Weak evidence from PAR-CLIP, PMID 22012620 (3):
- TADA2A (transcriptional adaptor 2A)
- TXNDC16 (thioredoxin domain containing 16)
- WNK1 (WNK lysine deficient protein kinase 1)

Weak evidence from PAR-CLIP, PMID 22291592 (2):
AKR1B10, CYP1A1

Weak evidence from PAR-CLIP, PMID 23446348 (5):
CALHM5, DSTN, GLO1, RPL7, RTP4

Weak evidence from PAR-CLIP, PMID 23592263 (3):
LAMC1, PDK3, SKI

Weak evidence from PAR-CLIP, PMID 23708386 (1):
- EIPR1 (EARP complex and GARP complex interacting protein 1)

Weak evidence from PAR-CLIP, PMID 24398324 (2):
- UBE2D1 (ubiquitin conjugating enzyme E2 D1)
- ZNF788P (zinc finger family member 788, pseudogene)

Weak evidence from PAR-CLIP, PMID 26701625 (2):
- DOT1L (DOT1 like histone lysine methyltransferase)
- GOT1 (glutamic-oxaloacetic transaminase 1)
